Amylin receptor 3 complex
Type: complex
Organism: Homo sapiens
Identifier: SIGNOR-C668
Members: CALCR, RAMP3

Curated causal relations that act on it:
IAPP (Islet amyloid polypeptide) up-regulates the activity of Amylin receptor 3 complex (complex) by binding.
  Evidence (PMID 35324283; Homo sapiens): Amylin receptors (AMYRs) are heterodimers of the calcitonin (CT) receptor (CTR) and one of three receptor activity-modifying proteins (RAMPs), AMY1R, AMY2R, and AMY3R.

CALCR (Calcitonin receptor) is a component of Amylin receptor 3 complex (complex).
  Evidence (PMID 35324283; Homo sapiens): Amylin receptors (AMYRs) are heterodimers of the calcitonin (CT) receptor (CTR) and one of three receptor activity-modifying proteins (RAMPs), AMY1R, AMY2R, and AMY3R.

RAMP3 (Receptor activity-modifying protein 3) is a component of Amylin receptor 3 complex (complex).
  Evidence (PMID 35324283; Homo sapiens): Amylin receptors (AMYRs) are heterodimers of the calcitonin (CT) receptor (CTR) and one of three receptor activity-modifying proteins (RAMPs), AMY1R, AMY2R, and AMY3R.